Pathway figure: Jatrorrhizine: A Review of Sources, Pharmacology, Pharmacokinetics and Toxicity
Paper: Jatrorrhizine: A Review of Sources, Pharmacology, Pharmacokinetics and Toxicity. Furong Zhong, et al. Front Pharmacol. 2021;12:783127. PMC8793695, F3

Caption: Putative biosynthetic pathway of jatrorrhizine in plants.
